# C1x-C1y:*-C4a:C1x+C5x-C1x+C5x
KEGG reaction class RC01412 (atom-type changes at the reaction centre, the different atoms and the matched atoms)

Substrate-product pairs:
- Indanone / 2-Formyl-1-indanone

Reactions:
- 2 Indanone + 2 CO2 <=> 2 2-Formyl-1-indanone + Oxygen (R05540)

Pathways:
- Polycyclic aromatic hydrocarbon degradation (rn00624)
- Microbial metabolism in diverse environments (rn01120)
